Organism: Actinobacillus pleuropneumoniae serotype 3 (strain JL03)

Sub-pathway: D-glyceraldehyde 3-phosphate and glycerone phosphate from D-glucose
Step 2 of 4: Glucose-6-phosphate isomerase, gene pgi (APJL_1156), UniProt B0BQ77, EC 5.3.1.9
  alpha-D-glucose 6-phosphate = beta-D-fructose 6-phosphate [RHEA:11816]
  Location: Cytoplasm
  Evidence for the pathway: by sequence model
Step 3 of 4: ATP-dependent 6-phosphofructokinase, gene pfkA (APJL_1143), UniProt B0BQ64, EC 2.7.1.11
  beta-D-fructose 6-phosphate + ATP = beta-D-fructose 1,6-bisphosphate + ADP + H(+) [RHEA:16109]
  Cofactors: Mg(2+)
  Regulation: Allosterically activated by ADP and other diphosphonucleosides, and allosterically inhibited by phosphoenolpyruvate.
  Location: Cytoplasm
  Evidence for the pathway: by sequence model

Sub-pathway: D-glyceraldehyde 3-phosphate from glycerone phosphate
Step 1 of 1: Triosephosphate isomerase, gene tpiA (APJL_1972), UniProt B0BTK6, EC 5.3.1.1
  D-glyceraldehyde 3-phosphate = dihydroxyacetone phosphate [RHEA:18585]
  Location: Cytoplasm
  Function: Involved in the gluconeogenesis. Catalyzes stereospecifically the conversion of dihydroxyacetone phosphate (DHAP) to D-glyceraldehyde-3-phosphate (G3P).
  Evidence for the pathway: by sequence model

Sub-pathway: pyruvate from D-glyceraldehyde 3-phosphate
Step 2 of 5: Phosphoglycerate kinase, gene pgk (APJL_1262), UniProt B0BQI3, EC 2.7.2.3
  (2R)-3-phosphoglycerate + ATP = (2R)-3-phospho-glyceroyl phosphate + ADP [RHEA:14801]
  Location: Cytoplasm
  Evidence for the pathway: by sequence model
Step 3 of 5: 2,3-bisphosphoglycerate-dependent phosphoglycerate mutase, gene gpmA (APJL_0840), UniProt B0BPB3, EC 5.4.2.11
  (2R)-2-phosphoglycerate = (2R)-3-phosphoglycerate [RHEA:15901]
  Evidence for the pathway: by sequence model
Step 4 of 5: Enolase, gene eno (APJL_1132), UniProt B0BQ53, EC 4.2.1.11
  (2R)-2-phosphoglycerate = phosphoenolpyruvate + H2O [RHEA:10164]
  Cofactors: Mg(2+)
  Location: Cytoplasm. Secreted. Cell surface
  Function: Catalyzes the reversible conversion of 2-phosphoglycerate (2-PG) into phosphoenolpyruvate (PEP). It is essential for the degradation of carbohydrates via glycolysis.
  Evidence for the pathway: by sequence model

Pathway: glycolysis (carbohydrate degradation) in Actinobacillus pleuropneumoniae serotype 3 (strain JL03).
